2-methoxy-6-all trans-nonaprenyl-2-methoxy-1,4-benzoquinol (cpd25885) in ModelSEED biochemistry

formula C52H80O3, charge 0, mass 752.0; SMILES COc1cc(O)cc(C/C=C(\C)CC/C=C(\C)CC/C=C(\C)CC/C=C(\C)CC/C=C(\C)CC/C=C(\C)CC/C=C(\C)CC/C=C(\C)CCC=C(C)C)c1O; InChIKey SKAOREKNLOKWTC-JSGWLJPKSA-N

Synonyms: 2-methoxy-6-all trans-nonaprenyl-1,4-benzoquinol; 2-methoxy-6-[(2E,6E,10E,14E,18E,22E,26E,30E)-3,7,11,15,19,23,27,31,35-nonamethylhexatriaconta-2,6,10,14,18,22,26,30,34-nonaen-1-yl]benzene-1,4-diol; 2-methoxy-6-all-trans-nonaprenyl-1,4-benzoquinol; 2-methoxy-6-nonaprenyl-1,4-benzoquinol; 2-methoxy-6-nonaprenyl-2-methoxy-1,4-benzoquinol; 2-nonaprenyl-6-methoxy-1,4-benzoquinol; 6-nonaprenyl-2-methoxy-1,4-benzoquinol; all-trans-2-nonaprenyl-6-methoxyhydroquinone

MetaCyc CPD-9870; ChEBI 84529

Formed in:
- O2 + 2 H+ + 2-methoxy-6-(all-trans-nonaprenyl)phenol => H2O + 2-methoxy-6-all trans-nonaprenyl-2-methoxy-1,4-benzoquinol (rxn25468, EC 1.14.3.-)
- NADPH + H+ + 2-nonaprenyl-6-methoxy-1,4-benzoquinone => NADP + 2-methoxy-6-all trans-nonaprenyl-2-methoxy-1,4-benzoquinol (rxn36790, EC 1.6.5.2)
- NADH + H+ + 2-nonaprenyl-6-methoxy-1,4-benzoquinone => NAD + 2-methoxy-6-all trans-nonaprenyl-2-methoxy-1,4-benzoquinol (rxn36791, EC 1.6.5.2)
- NADPH + O2 + H+ + 2-methoxy-6-(all-trans-nonaprenyl)phenol => H2O + NADP + 2-methoxy-6-all trans-nonaprenyl-2-methoxy-1,4-benzoquinol (rxn41388, EC 1.14.13.M56)
Consumed in:
- S-Adenosyl-L-methionine + 2-methoxy-6-all trans-nonaprenyl-2-methoxy-1,4-benzoquinol <=> S-Adenosyl-homocysteine + H+ + 2-nonaprenyl-3-methyl-6-methoxy-1,4-benzoquinol (rxn22111, EC 2.1.1.201)